Reaction: 2 iron(3+) (CHEBI:29034) + 2 trioxidosulfanidosulfate(1-) (CHEBI:33542) => 2 iron(2+) (CHEBI:29033) + 2 hydron (CHEBI:15378) + tetrathionate(2-) (CHEBI:15226)

Mechanism proposal 1 (rating 3 of 3): Thiosulphate is brought to the active center of the enzyme and stabilised by Arg109 and Arg119 because of their positively charged side chains. The Cys123 bound to heme acts as an electron relay for thiosulphate and propagates it down a chain of heme molecules within the heterodimer. This causes the thiosulphate to bond with Cys123. Another thiosulphate then enters the active site with the help of Ser127 and attacks the S-S bond made by the first thiosulphate and Cys123. This forms tetrathionate from the two thiosulphurs and regenerates the negative charge on the Cys123 sulphur atom.
Step 1. The thiosulphate is brought in and stabilised by Arg109 and Arg119 through their positively charged side chains. The negative sulphur from the thiosulphate donates its electrons to form a S-S bond between itself and the Cys123. The Cys123 relays the electrons it gained to the heme 1 iron reducing it to Fe(II) while forming a bond with thiosulphate.
Step 2. The iron atoms in the heme molecules are regenerated to Fe(III) by transferring electrons further down the enzyme.
Step 3. The second thiosulphate is brought in to react with the S-S bond between Cys123 and the first thiosulphate. This causes the two thiosulphates to form tetrathionate and Cys123 to become negatively charged and coordinate the iron atom of the same heme molecule again.
Chemical components: bimolecular nucleophilic addition, enzyme-substrate complex cleavage, electron relay, electron transfer
References: (PMID:25673696); (PMID:22779704); (PMID:27694441); (PMID:25673691)

Catalytic residues:
- Cys123 (Cys123 in PDB 4v2k chain A, CATH 1.10.760.10): covalently attached, electron pair donor, electrophile, nucleofuge
- Arg119 (Arg119 in PDB 4v2k chain A, CATH 1.10.760.10): electrostatic stabiliser, hydrogen bond donor
- Ser127 (Ser127 in PDB 4v2k chain A, CATH 1.10.760.10): hydrogen bond donor, transition state stabiliser
- Arg109 (Arg109 in PDB 4v2k chain A, CATH 1.10.760.10): electrostatic stabiliser, hydrogen bond donor

The enzyme is Thiosulfate dehydrogenase (EC 1.8.2.2), M-CSA entry 986. Reference protein: tsdA (D3RVD4) of Allochromatium vinosum (strain ATCC 17899 / DSM 180 / NBRC 103801 / NCIMB 10441 / D) (Chromatium vinosum).
Thiosulphate dehydrogenase (TsdA) catalyses the oxidation of two thiosulphate molecules to form tetrathionate and is predicted to use an unusual cysteine-ligated heme as the catalytic cofactor. Thiosulfate and polythionates serve as energy-yielding or electron-donating substrates in the metabolism of a wide range of chemolithotrophic and photolithotrophic bacteria, as well as some heterotrophs. This reaction is interesting because of its potential applications in bioleaching and metal solubilisation.
